Organism: Bos taurus
Type: enzyme
EC: 2.5.1.151, 1.16.1.6
General function: Involved in cobalamin binding
Specific function: Catalyzes the reductive dealkylation of cyanocobalamin to cob(II)alamin, using FAD or FMN as cofactor and NADPH as cosubstrate. Can also catalyze the glutathione-dependent reductive demethylation of methylcobalamin, and, with much lower efficiency, the glutathione-dependent reductive demethylation of adenosylcobalamin. Under anaerobic conditions cob(I)alamin is the first product; it is highly reactive and is converted to aquocob(II)alamin in the presence of oxygen. Binds cyanocobalamin, adenosylcobalamin, methylcobalamin and other, related vitamin B12 derivatives.

Pathways:
Adenosylcobalamin biosynthesis; Cofactor biosynthesis

Associated metabolites:
Cobalt; Cobalamin

Protein: Methylmalonic aciduria and homocystinuria type C homolog (gene MMACHC, UniProt Q5E9C8, BMDBP01983)